MNXR198978: aceneuramate pyruvate-lyase (N-acetyl-D-mannosamine-forming)

Reaction: N-acetyl-D-mannosamine (MNXM1105881) + pyruvate (MNXM23) = aceneuramate (MNXM814821)
Mass and charge balanced.
Compounds:
- N-acetyl-D-mannosamine (MNXM1105881; chebi:63153), C8H15NO6, charge 0, SMILES CC(=O)N[C@@H]1C(O)O[C@H](CO)[C@@H](O)[C@@H]1O
- pyruvate (MNXM23; chebi:15361), C3H3O3, charge -1, SMILES CC(=O)C(=O)[O-]
- aceneuramate (MNXM814821; chebi:173083), C11H18NO9, charge -1, SMILES CC(=O)N[C@@H]([C@@H](O)[C@H](O)[C@H](O)CO)[C@@H](O)CC(=O)C(=O)[O-]
EC numbers: 4.1.3.3 (N-acetylneuraminate lyase)

The same reaction in each source database:
- KEGG R12768 (aceneuramate pyruvate-lyase (N-acetyl-D-mannosamine-forming)): Aceneuramate <=> N-Acetyl-D-mannosamine + Pyruvate
- MetaCyc RXN0-7390: aceneuramate => N-acetyl-D-mannosamine + pyruvate
